Target: B3GNT8
Organism: Homo sapiens
Identifier: Q7Z7M8
Protein name: N-acetyllactosaminide beta-1,3-N-acetylglucosaminyltransferase 8

Regulation collected from pathway and interaction resources:
- Binding partners, no direction known: B3GNT2 [HINT, IntAct; PMID 18826941, 33961781]

Intercellular roles and location: intracellular, transmembrane